glycylsarcosine
Oryctolagus cuniculus, Comparative Toxicogenomics Database, MeSH C004194

Glycylsarcosine results in increased activity of protein:
- SLC15A1, SLC15A2 (PMID 18713951)
